Pathway figure: Schematic showing how IMM-H007 alleviates ISO-induced cardiac fibrosis via AMPK-dependent and -independent pathways
Paper: IMM-H007 attenuates isoprenaline-induced cardiac fibrosis through targeting TGFβ1 signaling pathway. Shuai-xing Wang, et al. Acta Pharmacol Sin. 2022 Oct;43(10):2542-2549. PMC9525664, F6
Possible Homo sapiens genes, matched automatically to the figure's text: ADRB2, NR1H4, BFAR, PRKAA1, PRKAA2, PRKAB1, PRKAB2, PRKAG1, PRKAG2, PRKAG3, TGFB1

Caption: IMM IMM-H007, ISO isoprenaline, AMPK AMP-activated protein kinase, TGFβ1 transforming growth factor β1, TβR TGFβ1 receptor.
